Possible Homo sapiens genes, matched automatically to the figure's text: JAK1, JAK2, NLRP3, STAT3

Caption: Schematic representation of the relationship between inflammation and NASH disease progression. Upon stimulation with TNF-α, the NF-κB pathway is activated, as indicated by phosphorylation and nuclear translocation of NF-κB and transcription of its target genes, including IL-6 and IL-1β. Newly synthesized IL-6 is secreted by cells and binds to the IL-6R in an autocrine or paracrine manner, leading to activation of the IL-6R/gp130 complex and intracellular JAK1/2 kinases. STAT3 proteins are then phosphorylated by JAK1/2, dimerize, enter the nucleus, and initiate transcription of STAT3-dependent genes such as TGF-β, IL-6, IL-17, and IL-1β, which contribute to the development of inflammatory responses Alternatively, the first signal for NLRP3 inflammasome activation is NF-κB-mediated NLRP3 transcription. When activated, the NLRP3 inflammasome converts caspase-1, pro-IL-18, and pro-IL-1β into active forms, triggering an inflammatory response. IL-6R interleukin-6 receptor, gp130 glycoprotein 130
Paper: Exploring the role of genetic variations in NAFLD: implications for disease pathogenesis and precision medicine approaches. Seyedeh Kosar Mahmoudi, et al. Eur J Med Res. 2024;29(NA). PMC10953212, F4
Pathway figure: Relationship between inflammation and NASH disease progression
